EC 3.8.1.11: 2-haloacid dehalogenase (configuration-retaining)

Reaction catalysed:
- an (S)-2-haloacid + H2O = a (2S)-2-hydroxycarboxylate + a halide anion + H(+)
- an (R)-2-haloacid + H2O = a (2R)-2-hydroxycarboxylate + a halide anion + H(+)
Other names: 2-haloalkanoic acid dehalogenase; 2-haloalkanoid acid halidohydrolase; DL-2-haloacid dehalogenase; DL-DEXr
Comments:
- Dehalogenates both (S)- and (R)-2-haloalkanoic acids to the corresponding (S)- and (R)-hydroxyalkanoic acids, respectively, with retention of configuration at C-2 (see also EC 3.8.1.2, EC 3.8.1.9 and EC 3.8.1.10).
Class: Hydrolases (EC 3.-.-.-) > Acting on halide bonds (EC 3.8.-.-) > In C-halide compounds (EC 3.8.1.-)
Rhea reactions: an (S)-2-haloacid + H2O = a (2S)-2-hydroxycarboxylate + a halide anion + H(+) (RHEA:12072); an (R)-2-haloacid + H2O = a (2R)-2-hydroxycarboxylate + a halide anion + H(+) (RHEA:16193)
